Ligand: Q5RL10
Organism: Mus musculus

Receptors in cell-cell communication lists:
1. A0A0R4J100: listed by OmniPath ligrecextra; PMID 32196115
2. Adrb2 (Beta-2 adrenergic receptor): listed by OmniPath ligrecextra; PMID 32196115
3. Adrb3 (Beta-3 adrenergic receptor): listed by OmniPath ligrecextra; PMID 32196115
4. Gpr20 (G protein-coupled receptor 20): listed by OmniPath ligrecextra; PMID 32196115
5. Pth1r (Parathyroid hormone/parathyroid hormone-related peptide receptor): listed by OmniPath ligrecextra; PMID 32196115
6. Ramp2 (Receptor activity-modifying protein 2): listed by OmniPath ligrecextra; PMID 32196115
7. Ramp3 (Receptor activity-modifying protein 3): listed by OmniPath ligrecextra; PMID 32196115
8. Rxfp2 (Relaxin receptor 2): listed by OmniPath ligrecextra; stimulation; PMID 15649866, 22973049, 20560146, 18434306, 12114498, 25761609
9. Rxfp3 (Relaxin-3 receptor 1): listed by OmniPath ligrecextra; PMID 16411781
10. Rxfp4 (Relaxin-3 receptor 2): listed by OmniPath ligrecextra
11. Tshr (Thyrotropin receptor): listed by OmniPath ligrecextra; PMID 32196115
12. Vipr1 (Vasoactive intestinal polypeptide receptor 1): listed by OmniPath ligrecextra; PMID 32196115